Kinetic measurements of one enzymatic reaction
Escherichia coli: phosphoenolpyruvate---protein phosphotransferase (EC 2.7.3.9), ptsI (P08839). Source: Enzyme I of the phosphotransferase system: induced-fit protonation of the reaction transition state by Cys-502 (PMID 12705838).
  forward direction; rate law Michaelis-Menten; recombinant; pH 7.5, 30 °C; concentration(Protein histidine) 7e-07 M, Km(Phosphoenolpyruvate) 0.00014 ± 1e-05 M, kcat 63.83 ± 1 s^-1, kcat/Km(Phosphoenolpyruvate) 4.5e+05 ± 3.333e+04 M^-1 s^-1, concentration(Phosphoenolpyruvate) 0 to 0.001 M, concentration(unknown compound) 5e-09 M
  forward direction; concentration(Protein histidine) 7e-07 M, Km(Phosphoenolpyruvate) 4.1e-05 ± 6e-06 M, kcat 0.005833 ± 0.0001667 s^-1, concentration(Enzyme) 5e-06 M, concentration(Phosphoenolpyruvate) 0 to 0.001 M, kcat/Km(Phosphoenolpyruvate) 133.3 ± 33.33 M^-1 s^-1
  forward direction; inhibited by Oxalate; rate law Mixed inhibition; recombinant; pH 7.5, 30 °C; concentration(Protein histidine) 7e-07 M, kcat 63.33 s^-1, Km(Phosphoenolpyruvate) 0.00014 M, concentration(Phosphoenolpyruvate) 0 to 0.001 M, Ki(Oxalate) 1.9e-05 M, concentration(Oxalate) 0 to 0.0005 M, concentration(unknown compound) 5e-09 M, Ki(Oxalate) 0.00028 M
  forward direction; inhibited by (Z)-3-Fluoro-phosphoenolpyruvate; rate law Competitive inhibition; recombinant; pH 7.5, 30 °C; concentration(Phosphoenolpyruvate) 0 to 0.001 M, Km(Phosphoenolpyruvate) 0.00014 ± 1e-05 M, concentration(Protein histidine) 7e-07 M, kcat/Km(Phosphoenolpyruvate) 4.5e+05 ± 3.333e+04 M^-1 s^-1, kcat 63.83 ± 1 s^-1, concentration(unknown compound) 4.8e-09 M, concentration((Z)-3-Fluoro-phosphoenolpyruvate) 0 to 0.0011 M, Ki((Z)-3-Fluoro-phosphoenolpyruvate) 0.00048 ± 9e-05 M
  forward direction; inhibited by (Z)-3-Methyl-phosphoenolpyruvate; rate law Competitive inhibition; recombinant; pH 7.5, 30 °C; kcat/Km(Phosphoenolpyruvate) 4.5e+05 ± 3.333e+04 M^-1 s^-1, concentration((Z)-3-Methyl-phosphoenolpyruvate) 0 to 0.0011 M, concentration(unknown compound) 4.8e-09 M, kcat 63.83 ± 1 s^-1, concentration(Protein histidine) 7e-07 M, concentration(Phosphoenolpyruvate) 0 to 0.001 M, Km(Phosphoenolpyruvate) 0.00014 ± 1e-05 M
  forward direction; inhibited by (Z)-3-Chloro-phosphoenolpyruvate; rate law Competitive inhibition; recombinant; pH 7.5, 30 °C; kcat/Km(Phosphoenolpyruvate) 4.5e+05 ± 3.333e+04 M^-1 s^-1, Ki((Z)-3-Chloro-phosphoenolpyruvate) 8e-05 ± 3e-05 M, kcat 63.83 ± 1 s^-1, concentration((Z)-3-Chloro-phosphoenolpyruvate) 0 to 0.0011 M, concentration(Phosphoenolpyruvate) 0 to 0.001 M, concentration(unknown compound) 4.8e-09 M, Km(Phosphoenolpyruvate) 0.00014 ± 1e-05 M, concentration(Protein histidine) 7e-07 M
  forward direction; inhibited by (E)-3-Chloro-phosphoenolpyruvate; rate law Competitive inhibition; recombinant; pH 7.5, 30 °C; Ki((E)-3-Chloro-phosphoenolpyruvate) 0.0046 ± 0.0009 M, concentration(unknown compound) 4.8e-09 M, concentration(Phosphoenolpyruvate) 0 to 0.001 M, concentration((E)-3-Chloro-phosphoenolpyruvate) 0 to 0.0011 M, Km(Phosphoenolpyruvate) 0.00014 ± 1e-05 M, kcat/Km(Phosphoenolpyruvate) 4.5e+05 ± 3.333e+04 M^-1 s^-1, kcat 63.83 ± 1 s^-1, concentration(Protein histidine) 7e-07 M
  forward direction; rate law Michaelis-Menten; recombinant; pH 7.5, 30 °C; kcat 94.17 s^-1, concentration(Protein histidine) 7e-07 M, concentration(Phosphoenolpyruvate) 0 to 0.001 M, Km(Phosphoenolpyruvate) 9e-05 M, concentration(unknown compound) 6e-08 M, kcat/Km(Phosphoenolpyruvate) 1.046e+06 M^-1 s^-1
Salmonella typhimurium: phosphoenolpyruvate---protein phosphotransferase (EC 2.7.3.9), ptsI (P0A249). Source: Sugar transport by the bacterial phosphotransferase system. Isolation and characterization of enzyme I from Salmonella typhimurium (PMID 6754728).
  forward direction; rate law Ping Pong Bi Bi; recombinant; pH 7.2, 25 °C; Km(Phosphoenolpyruvate) 0.0002 M, concentration(Phosphoenolpyruvate) 5e-05 to 0.01 M
  forward direction; rate law Ping Pong Bi Bi; recombinant; pH 7.2, 25 °C; concentration(Protein histidine) 1.4e-06 to 2e-05 M, Km(Protein histidine) 5.4e-06 M
  forward direction; cofactor Mn2+; rate law Ping Pong Bi Bi; recombinant; pH 7.2, 25 °C; concentration(Phosphoenolpyruvate) 0.0002 M, Km(Mn2+) 5e-05 M, concentration(Protein N-phosphohistidine) 1.2e-05 M
  forward direction; cofactor Mg2+; rate law Ping Pong Bi Bi; recombinant; pH 7.2, 25 °C; concentration(Protein histidine) 1.2e-05 M, concentration(Phosphoenolpyruvate) 0.0002 M, Km(Mg2+) 0.00053 M
  forward direction; cofactor Co2+; rate law Ping Pong Bi Bi; recombinant; pH 7.2, 25 °C; Km(Co2+) 5e-05 M, concentration(Phosphoenolpyruvate) 0.0002 M, concentration(Protein histidine) 1.2e-05 M
  forward direction; cofactor Co2+; rate law Inhibition; recombinant; pH 7.2, 25 °C; Ki(Co2+) 0.0007 M, concentration(Protein histidine) 1.2e-05 M, concentration(Phosphoenolpyruvate) 0.0002 M
Salmonella typhimurium: phosphoenolpyruvate---protein phosphotransferase (EC 2.7.3.9), ptsI (P0A249). Source: Phosphoryl exchange reaction catalyzed by enzyme I of the bacterial phosphoenolpyruvate: sugar phosphotransferase system. Kinetic characterization (PMID 6997300).
  forward direction; cofactor Mg2+; rate law Michaelis-Menten; pH 7.5, 37 °C; Activation constant(Mg2+) 0.0025 M, Km(Phosphoenolpyruvate) 0.0003 M, concentration(Pyruvate) 0.0005 to 0.004 M, concentration(Phosphoenolpyruvate) 5e-05 to 0.0004 M
  reverse direction; cofactor Mg2+; rate law Michaelis-Menten; pH 7.5, 37 °C; Km(Pyruvate) 0.003 M, Activation constant(Mg2+) 0.0025 M, concentration(Pyruvate) 0.0005 to 0.004 M, concentration(Phosphoenolpyruvate) 5e-05 to 0.0004 M
  reverse direction; rate law Inhibition; pH 7.5, 37 °C; concentration(Pyruvate) 0.0005 to 0.002 M, Km(Pyruvate) 0.0015 M, Ki(Phosphoenolpyruvate) 0.0025 M, concentration(Phosphoenolpyruvate) 0 to 0.025 M
  forward direction; rate law Inhibition; pH 7.5, 37 °C; concentration(Phosphoenolpyruvate) 0.0005 to 0.002 M, concentration(Pyruvate) 0 to 0.04 M, Ki(Pyruvate) 0.02 M
  forward direction; inhibited by Methylacetylphosphonate; rate law Competitive inhibition; pH 7.5, 37 °C; Ki(Methylacetylphosphonate) 0.005 M, concentration(Phosphoenolpyruvate) 0.0002 M, concentration(Pyruvate) 0.002 M
  forward direction; inhibited by Acetylphosphonate; rate law Competitive inhibition; pH 7.5, 37 °C; concentration(Phosphoenolpyruvate) 0.0002 M, Ki(Acetylphosphonate) 0.02 M, concentration(Pyruvate) 0.002 M
  reverse direction; inhibited by Oxalate; rate law Inhibition; pH 7.5, 37 °C; concentration(Pyruvate) 0.00025 to 0.002 M, Ki(Oxalate) 8e-05 M, concentration(Oxalate) 0 to 0.002 M
  forward direction; cofactor Co2+; pH 7.5, 37 °C; concentration(Phosphoenolpyruvate) 0.0002 M, Km(Phosphoenolpyruvate) 0.0003 M, Activation constant(Co2+) 2e-06 M, concentration(Pyruvate) 0.002 M
Staphylococcus carnosus: phosphoenolpyruvate---protein phosphotransferase (EC 2.7.3.9), ptsI (P23533). Source: Staphylococcal phosphoenolpyruvate-dependent phosphotransferase system: molecular cloning and nucleotide sequence of the Staphylococcus carnosus ptsI gene and expression and complementation studies of the gene product (PMID 1551842).
  forward direction; recombinant; pH 7.2, 37 °C; concentration(Phosphoenolpyruvate) 0.0025 M, concentration(Protein histidine) 1e-08 to 3e-07 M, concentration(unknown compound) 0.0002083 katal l^-1, Km(Protein histidine) 4.4e-05 M
  forward direction; recombinant; pH 7.2, 37 °C; Km(Protein histidine) 8.6e-05 M, concentration(unknown compound) 0.0002083 katal l^-1, concentration(Phosphoenolpyruvate) 0.0025 M, concentration(Protein histidine) 1e-08 to 3e-07 M
  forward direction; recombinant; pH 7.2, 37 °C; concentration(unknown compound) 0.0002083 katal l^-1, Km(Protein histidine) 0.000168 M, concentration(Phosphoenolpyruvate) 0.0025 M, concentration(Protein histidine) 1e-08 to 3e-07 M

Reaction: Phosphoenolpyruvate + Protein histidine <-> Pyruvate + Protein N-phosphohistidine (SABIO-RK)
Pathways: Phosphotransferase system (PTS)
KEGG Reaction: R02628
MetaNetX Reaction: MNXR129508